Relations of Homo sapiens RPL21P61 in Comparative Toxicogenomics Database, through Pathway Commons

RPL21P61 is affected by chloropicrin [PMID 26352163]; temozolomide [PMID 31758290].